Uracil (cpd00092) in ModelSEED biochemistry

formula C4H4N2O2, charge 0, mass 112.0; SMILES O=c1cc[nH]c(=O)[nH]1; InChIKey ISAKRJDGNUQOIC-UHFFFAOYSA-N

Synonyms: 2,4(1H,3H)-pyrimidinedione; 2,4-(1H,3H)-pyrimidinedione; 2,4-(1H,3H)-pyrimidinedione (9CI); 2,4-Dioxopyrimidine; 2,4-Pyrimidinedione; U; Ura; Urazil

KEGG C00106; MetaCyc URACIL; ChEBI 17568; BiGG ura

Formed in:
- PPi + UMP <=> Uracil + PRPP (rxn00711, EC 2.4.2.9)
- H+ + Uracil 5-carboxylate => CO2 + Uracil (rxn00716, EC 4.1.1.66)
- H2O + H+ + Cytosine => NH3 + Uracil (rxn00717, EC 3.5.4.1)
- O2 + Hydrouracil => H2O2 + Uracil (rxn00718, EC 1.3.3.7)
- NAD + Hydrouracil <=> NADH + H+ + Uracil (rxn00719, EC 1.3.1.1)
- NADP + Hydrouracil <=> NADPH + H+ + Uracil (rxn00720, EC 1.3.1.2)
- H2O + Uridine => Uracil + D-Ribose (rxn00797, EC 3.2.2.3, 3.2.2.8)
- Phosphate + Uridine <=> Uracil + Ribose 1-phosphate (rxn01366, EC 2.4.2.2, 2.4.2.3)
- Phosphate + Deoxyuridine <=> Uracil + deoxyribose-1-phosphate (rxn01799, EC 2.4.2.1, 2.4.2.23)
- O2 + 2-Oxoglutarate + Deoxyuridine => CO2 + Succinate + Uracil + Deoxyribonolactone (rxn01801, EC 1.14.11.10)
- H+ [outside] + Uracil [outside] <=> H+ [inside] + Uracil [inside] (rxn05197, EC 2.A.40.-.-)
- Uracil [inside] <=> Uracil [outside] (rxn09366)
- Phosphate + Deoxyuridine => Uracil + Ribose 1-phosphate (rxn11285)
- H+ [outside] + Uracil [third compartment] <=> H+ [inside] + Uracil [inside] (rxn12368)
- H2O + Uridine => Uracil + beta-D-Ribofuranose (rxn15118, EC 3.2.2.3)
- H2O + DNA-with-mismatch <=> Uracil + DNA-containing-abasic-Sites (rxn21350, EC 3.2.2.28)
- DNA-with-Uracils <=> Uracil + AP-Site-Created (rxn26015, EC 3.2.2.27)
- Phosphate + Deoxyuridine <=> Uracil + DEOXY-RIBOSE-1P (rxn27423)
- H2O + Uridine => Uracil + RIBOSE (rxn27430, EC 3.2.2.3)
- H2O + Uridine => Uracil + Ribose (rxn31103)
- H2O + Thiouracil <=> H+ + Uracil + H2S (rxn40821, EC 3.13.1.M4)
- Phosphate + UMP <=> Uracil + Ribose 1,5-bisphosphate (rxn44204)
- H2O + DNA-with-Uracils <=> Uracil + DNA-containing-a-Apyrimidinic-Sites (rxn44916, EC 3.2.2.27)
- H2O + DNA-with-mismatch <=> Uracil + DNA-containing-a-Apyrimidinic-Sites (rxn48061)
- H2O + UMP => Uracil + ribose-5-phosphate (rxn53351)
- H2O + a uracil in DNA (I) <=> H+ + Uracil + 3-terminal-unsaturated-sugars + 5-Phospho-terminated-DNAs (rxn59648)
- H2O + DNA-with-Uracils <=> Uracil + DNA-containing-abasic-Sites (rxn60686)
Consumed in:
- Uracil + ribose-5-phosphate <=> H2O + Pseudouridine 5'-phosphate (rxn00776, EC 3.2.-.-, 4.2.1.70)
- Uracil + O-Acetyl-L-serine <=> Acetate + H+ + Willardiine (rxn02245, EC 2.5.1.53)
- H2O + Uracil + A <=> Malonylurea + AH2 (rxn05911, EC 1.17.99.4)
- Uracil + alpha-D-Ribose 5-phosphate <=> H2O + Pseudouridine 5'-phosphate (rxn15113, EC 4.2.1.70)
- O2 + Uracil + FMNH2 => FMN + (Z)-3-Ureidoacrylate peracid (rxn16776, EC 1.14.99.46)
- Uracil => 2-hydroxy-4-carboxypyrimidine (rxn24029)
- Uracil + O-Acetyl-L-serine <=> Acetate + H+ + willardiine (rxn24304, EC 2.5.1.53)
- Uracil + O-Acetyl-L-serine <=> Acetate + H+ + Isowillardiine (rxn24305, EC 2.5.1.53)
- H2O + Uracil + Acceptor <=> 2 H+ + Malonylurea + Donor-H2 (rxn27424, EC 1.17.99.4)
- Uracil + PD01352 <=> CPLX0-7651 (rxn28704)
- H2O + Uracil + Sulfur-Acceptors <=> 3 H+ + Malonylurea + Donor-H2 (rxn49504)
- NADH + O2 + Uracil + FMNH2 => H2O + NAD + FMN + Ureidoacrylate (rxn50011)
- Uracil + FMN-N(5)-peroxide <=> H+ + Ureidoacrylate + FMN-N(5)-oxide (rxn55243)